# Meox1 (mesenchyme homeobox 1)

Organism: Mus musculus
Source: TRRUST v2
Content: regulatory links found by sentence-based text mining and checked by hand

Activated targets (2):
- Nkx3-2 (NK3 homeobox 2): PMID 15024065
- Pax3 (paired box 3): PMID 15039437

Targets, direction not stated (2):
- Uncx (UNC homeobox): PMID 19520072
- Tbx18 (T-box18): PMID 19520072
